Reaction: 5-Carboxy-2-oxohept-3-enedioate <-> CO2 + 2-Hydroxyhepta-2,4-dienedioate (SABIO-RK)
Pathways: Degradation of aromatic compounds; Metabolic pathways; Microbial metabolism in diverse environments; Tyrosine metabolism
KEGG Reaction: R04380